Interactions between the Ras/Raf/MEK/ERK, Ras/PI3K/PTEN/mTOR and Wnt/Beta-Catenin Pathways that Result in the Regulation of Protein Translation and Gene Transcription
Roles of the Raf/MEK/ERK and PI3K/PTEN/Akt/mTOR pathways in controlling growth and sensitivity to therapy-implications for cancer and aging. Linda S. Steelman, et al. Aging (Albany NY). 2011 Mar;3(3):192-222. PMC3091517, F3

The Ras/Raf/MEK/ERK and Ras/PI3K/PTEN/Akt/mTOR pathways can affect protein translation by complex interactions regulating the mTORC1 (grouped together in a purple box) and mTORC2 (grouped together in a blue box) complexes. GF stimulation results in GFR activation which can activate both the Ras/Raf/MEK/ERK and Ras/PI3K/PTEN/Akt/mTOR pathways. Akt can phosphorylate and inhibit the effects of GSK-3β, TSC2 and PRAS-40 (indicated in red ovals), which result in mTORC1 activation. ERK and PDK1 can phosphorylate p90Rsk1 (indicated in green ovals), which in turn can phosphorylate and inhibit TSC2 (indicated in red oval). Akt-mediated phosphorylation of GSK-3β also affects the Wnt/β-catenin pathway and EMT. Rapamycin targets mTORC1 and inhibits its activity and also results in inhibition of downstream p70S6K. The effects of rapamycin are complex as long term administration of rapamycin may prevent mTOR from associating with mTORC2 and hence full activation of Akt is prevented. However, rapamycin treatment may result in activation of PI3K, by inhibiting the effects of p70S6K on IRS-1 phosphorylation which results in PI3K and Akt activation. Also rapamycin treatment may result in the activation of ERK in some cells, presumably by inhibition of the p70S6K mediated inhibition of IRS1. These later two effects of rapamycin could have positive effects on cell growth. Energy deprivation will result in the activation of serine/threonine kinase 11 (STK11 a.k.a LKB1) and AMPkinase (AMPK) which can result in TSC2 activation (indicated in red ovals) and subsequent suppression of mTORC1. In contrast Akt can phosphorylate and inhibit the activity of AMPK. Inhibition of PDK-1 activity can also result in activation of mTORC1, presumably by suppression of p70S6K and hence inhibition of IRS1 (indicated in red oval) effects on PI3K activity. The PTEN, TSC1, TSC2 and LKB1 tumor suppressor genes all converge on the mTORC1 complex to regulate protein translation. Thus the Ras/Raf/MEK/ERK and Ras/PI3K/PTEN/Akt/mTOR pathways can finely tune protein translation and cell growth by regulating mTORC1. Rapamycin can have diverse effects on these processes. Also these pathways can interact with the Wnt/β-catenin pathway which is important in developmental processes, EMT and CICs. Upon activation of the Wnt pathway, β-catenin forms a complex with Bcl-9, PYGO, plakoglobulin and TCF/LEF which result in the transcription of critical genes including cyclin D1, c-Myc, SALL4 and PPARδ.

Automatic matches of the figure's words to Homo sapiens gene names (unchecked): TSC2, TSC1, RHEB, SALL4
